MNXR179757: R_Ex9

Reaction: Starch [side 1] = Starch [side 2]
Mass and charge balanced. Transport between compartments.

The same reaction in each source database:
- ModelSEED rxn31357 (R_Ex9): Starch [inside] = Starch [outside]
